Relations of Homo sapiens BDKRB1 in Comparative Toxicogenomics Database, through Pathway Commons
Pathway Commons computed the links between genes from records about chemicals. Many just mean that two genes share a chemical or a treatment in the cited papers.

BDKRB1 changes the state of ALG2 [PMID 18997320]; ALOX5 [PMID 7577949]; ALPP [PMID 16815919]; ANXA5 [PMID 11578147, 16076491]; AOC1 [PMID 12072962]; BID [PMID 19284563]; CALM1 [PMID 15381065, 15628869]; CAPN1 [PMID 31398423]; CASR; CDK5R1 [PMID 18242949]; CP [PMID 17242517]; F8 [PMID 11513607]; GABBR1 [PMID 15627515]; GABBR2 [PMID 15627515]; GAST [PMID 9277405]; IL1B [PMID 21320518]; IL2 [PMID 21320518]; ITGB1BP2 [PMID 23184943]; ITIH1 [PMID 16768462]; ITIH2 [PMID 16768462]; MARCO [PMID 18836211]; MGP [PMID 18369157]; MMP2 [PMID 22314268]; MMP9 [PMID 22314268]; OCLN [PMID 11054866].
BDKRB1 changes the state of PCDH19 [PMID 18469813]; PRL [PMID 6197504]; PRLR [PMID 6197504]; PTK2 [PMID 10640419, 11054866, 29803841]; RYR1 [PMID 15381065, 15628869]; S100A13 [PMID 16766622]; S100A2 [PMID 17239974]; S100A8 [PMID 17050004]; S100A9 [PMID 17050004]; SOD1; SUGT1 [PMID 23184943]; TJP1 [PMID 11054866]; TNFAIP6 [PMID 16768462]; TNNC1 [PMID 18212018]; UMOD [PMID 35263610]; WNT5A [PMID 24658506].
BDKRB1 controls production of Ca ++.
BDKRB1 has its expression controlled by IL1A; INS [PMID 28628672].
BDKRB1 has its state changed by CA1 [PMID 11880373, 23720494]; EGF [PMID 1502195, 11880373]; HSPA1B [PMID 11880373, 16513158]; IFNA1 [PMID 11880373, 16005709]; IFNA13 [PMID 11880373, 16005709]; IFNG [PMID 11880373, 19306086]; IL1A [PMID 1502195, 9278552, 11880373]; IL1B [PMID 1502195, 11880373, 17931716]; IL1RN [PMID 17931716]; IL6 [PMID 11880373, 16513158, 20471814, 21333594]; LEP [PMID 10965932, 11880373]; MCOLN1 [PMID 11880373, 20864526]; MIR182 [PMID 11880373, 22045813]; MIR183 [PMID 11880373, 22045813]; MIR96 [PMID 11880373, 22045813]; NBDY [PMID 11880373, 23720494]; NGB [PMID 11880373, 19154338]; PPCDC [PMID 11880373, 23720494]; PSEN1 [PMID 11880373, 21239495]; SLC11A2 [PMID 11880373, 19306086]; SLC30A1 [PMID 11880373, 18615482]; SLC30A2 [PMID 11880373, 17065149, 17126599, 17349999, 19494234, 19496757]; SLC30A3 [PMID 11880373, 17349999]; SLC30A5 [PMID 11880373, 17234632]; SLC30A8 [PMID 11880373, 16984975].
BDKRB1 has its state changed by SLC39A1 [PMID 11301334, 11880373, 12888280, 14525987, 15322118, 17126599 and 1 more]; SLC39A4 [PMID 11880373, 12801924, 14709598, 15322118, 17126599, 17202136]; SLC39A6 [PMID 11880373, 12839489, 17126599, 18272141]; SLC39A8 [PMID 11880373, 18390834]; TNF [PMID 7532385, 11880373, 16513158, 17931716, 19306086]; TRPM7 [PMID 11880373, 30770447]; TRPV5 [PMID 11880373, 23968883]; TRPV6 [PMID 11880373, 21146870].
BDKRB1 is affected by (-)-epigallocatechin 3-gallate [PMID 22079256]; 15-acetyldeoxynivalenol [PMID 23792671]; 17beta-estradiol [PMID 17404688]; 2,3,7,8-tetrachlorodibenzodioxine [PMID 22298810]; 3-isobutyl-1-methyl-7H-xanthine [PMID 28628672]; 4,4'-sulfonyldiphenol [PMID 28628672]; 8-Br-cAMP [PMID 20147733]; AM-251 [PMID 19022239]; CGP 52608 [PMID 28238834]; LY294002 [PMID 29775649]; Methanandamide [PMID 19022239]; N(alpha)-methyl-L-tryptophan [PMID 31054353]; S-(1,2-dichlorovinyl)-L-cysteine [PMID 35811015]; SB-202190 [PMID 29775649]; Zinc deficiency [PMID 11880373]; all-trans-retinoic acid [PMID 23830798]; anandamide [PMID 19022239]; arsenite(3-) [PMID 23974009]; beclomethasone [PMID 18039523]; benzo[a]pyrene [PMID 27901495]; benzo[a]pyrene diol epoxide I [PMID 20382639]; bisphenol A [PMID 28628672, 31601247]; calcitriol [PMID 21592394]; chromium(6+) [PMID 30690063]; corticosteroid hormone [PMID 18039523].
BDKRB1 is affected by crocidolite asbestos [PMID 24160326]; dexamethasone [PMID 25047013, 28628672]; dexamethasone phosphate [PMID 17931716]; enalaprilat dihydrate [PMID 11880373]; flame retardant [PMID 27219277]; fulvestrant [PMID 31601247]; indometacin [PMID 28628672]; lipopolysaccharide [PMID 29775649, 35811015]; medroxyprogesterone acetate [PMID 20843944]; phenobarbital [PMID 19084549]; potassium chromate [PMID 22079256, 22714537]; progesterone [PMID 17404688, 20864642, 21795739]; quercitrin [PMID 25193878]; silicon dioxide [PMID 25351596, 25895662]; sodium arsenite [PMID 34032870]; temozolomide [PMID 31758290]; testosterone [PMID 21592394]; triclosan [PMID 30510588].
BDKRB1 is in a complex with RORA.